Curated chemical-gene interactions, Comparative Toxicogenomics Database
Organism: Cricetulus griseus

Effects on cell and tissue processes:
- the compound results in decreased cell cycle, in Cells, Cultured (PMID 11175665)
- the compound results in decreased cell population proliferation, in Cells, Cultured (PMID 11175665)

Compound: Mimosine (MeSH D008898)
